Transport, plasma membrane (Nucleotides) in an organism that the file does not name
Subsystem of OptFlux repository model iWV1314, a genome-scale metabolic model of an organism that the file does not name. It holds 5 reactions and 3 genes.

- guanine_C5H5N5O [extracellular] => guanine_C5H5N5O [cytosol]. Purine-cytosine permease, encoded by AO090011000649.
- cytosine_C4H5N3O [extracellular] => cytosine_C4H5N3O [cytosol]. Purine-cytosine permease, encoded by AO090011000649.
- adenine_C5H5N5 [extracellular] => adenine_C5H5N5 [cytosol]. Purine-cytosine permease, encoded by AO090011000649.
- uracil_C4H4N2O2 [extracellular] => uracil_C4H4N2O2 [cytosol]. Uracil permease, encoded by AO090012000565.
- uracil_C4H4N2O2 [extracellular] => uracil_C4H4N2O2 [cytosol]. Uracil permease, encoded by AO090005000019.

Genes: AO090011000649, AO090012000565, AO090005000019